Caption: Differential changed genes involved in the major molecular mechanisms of B. napus–S. sclerotiorum interactions. The SA signaling pathway colored in red indicated an activation, while the JA signaling pathway colored in green indicated repression in our study. Abbreviations: CWDE, cell wall-degrading enzymes; PRs, pathogen-related proteins; TF, transcription factor.
Paper: Transcriptome Analysis Reveals the Complex Molecular Mechanisms of Brassica napus–Sclerotinia sclerotiorum Interactions. Binjie Xu, et al. Front Plant Sci. 2021;12:716935. PMC8531588, F7
Pathway figure: Transcriptome Analysis Reveals the Complex Molecular Mechanisms of Brassica napus–Sclerotinia sclerotiorum Interactions
